ITGA6-ITGB1 complex
Homo sapiens, CORUM

Synonyms: alpha6-beta1 Integrin complex
Functions: cell adhesion; integrin complex
Cell line: fibroblast FS4 cells
Purification: affinity chromatography technology
Reference: PMID 2649503

Subunits (2):
- ITGA6 (integrin subunit alpha 6): Integrin alpha-6
- ITGB1 (integrin subunit beta 1): Integrin beta-1
